# glyVXY

Organism: Escherichia coli K-12 MG1655
Source: RegulonDB 14.5
Location: 4392360-4392658, forward strand
Promoter sequences: the transcription start is the capital letter

Genes in order:
1. glyV (b4163): tRNA-Gly(GCC)
2. glyX (b4164): tRNA-Gly(GCC)
3. glyY (b4165): tRNA-Gly(GCC)

Transcription units:
- glyV, glyX, glyY, from promoter glyVp (sigma70), start -47 from glyV, sequence caaaaaaaacttttttggggggttgcagagggaaagatttctcgtataatgcgcctcccgTaacgacgcagaaatgcgaaa. Weak evidence, PMID 38505555.
